OptFlux repository model iAP358: Tyrosine metabolism
Organism: an organism that the file does not name
8 reactions.

1. unk (unk_33)
   NADH + 4-hydroxyphenylpyruvate <-> NAD(+) + 4-hydroxyphenyllactate  (cytoplasm)

2. unk (unk_34)
   0.5 O2 + 4-hydroxyphenylpyruvate -> CO2 + 4-hydroxyphenylacetate  (cytoplasm)

3. araT (araT_6)
   L-tyrosine + indol-3-pyruvate <-> L-tryptophan + 4-hydroxyphenylpyruvate  (cytoplasm)

4. araT (araT_2)
   L-tyrosine + 4-methyl-2-oxopentanoate <-> L-leucine + 4-hydroxyphenylpyruvate  (cytoplasm)

5. araT (araT_3)
   L-tyrosine + 3-methyl-2-oxopentanoate <-> 4-hydroxyphenylpyruvate + L-isoleucine  (cytoplasm)

6. araT (araT_4)
   L-tyrosine + phenylpyruvate <-> L-phenylalanine + 4-hydroxyphenylpyruvate  (cytoplasm)

7. araT (araT_5)
   L-tyrosine + 4-methylthio 2-oxobutyrate <-> L-methionine + 4-hydroxyphenylpyruvate  (cytoplasm)

8. araT (araT_1)
   L-glutamate + 4-hydroxyphenylpyruvate <-> L-tyrosine + 2-oxoglutarate  (cytoplasm)